Nowak1996_HostResponse_InfectiousAgents (BioModels MODEL1006230050)

Publication: PMID 8600540

This a model from the article:
Population dynamics of immune responses to persistent viruses.
Nowak MA, Bangham CR. Science 1996 Apr 5;272(5258):74-9 8600540 ,
Abstract:
Mathematical models, which are based on a firm understanding of biological interactions, can provide nonintuitive insights into the dynamics of host responses to infectious agents and can suggest new avenues for experimentation. Here, a simple mathematical approach is developed to explore the relation between antiviral immune responses, virus load, and virus diversity. The model results are compared to data on cytotoxic T cell responses and viral diversity in infections with the human T cell leukemia virus (HTLV-1) and the human immunodeficiency virus (HIV-1).
This model was taken from the CellML repository and automatically converted to SBML.
The original model was: Nowak MA, Bangham CR. (1996) - version=1.0
The original CellML model was created by:
Ethan Choi
The University of Auckland


Rules and equations
- d(x)/dt = lambda - d * x - beta * x * v
- d(y)/dt = beta * x * v - a * y
- d(v)/dt = k * y - u * v

Parameters
lambda = 1; d = 0.01; x = 100; beta = 0.05; a = 0.5; y = 0; k = 1; u = 1; v = 5